Navoximod (USAN/INN)
KEGG drug D11255

Properties:
* Formula: C18H21FN2O2
* Exact mass: 316.1587
* Mol weight: 316.37

Efficacy:
* Antineoplastic

Targets:
* IDO1

Pathways of the targets:
* Tryptophan metabolism (hsa00380)

Classification:
* Target-based classification of drugs > Enzymes > Oxidoreductases (EC1) > Dioxygenases > IDO1

Cross-references:
* CAS: 1402837-78-8
* PubChem: 384585233
* PDB-CCD: LKP[PDBj]
